dmdR1 regulon
Streptomyces coelicolor A3(2), Abasy Atlas

Regulator gene: SCO4394

Repressed targets (1):
- SCO2782, pyridoxal-dependent decarboxylase: strong evidence

Targets with no stated sign (13):
- dmdR2 (SCO4017), iron dependent repressor: weak evidence
- SCO0604, hypothetical protein: weak evidence
- SCO2783, monooxygenase: weak evidence
- SCO0741, oxidoreductase: weak evidence
- mdh (SCO4827), malate dehydrogenase: weak evidence
- SCO2785, hypothetical protein: weak evidence
- SCO2784, aceytltranferase: weak evidence
- dpsA (SCO0596), DNA-binding protein: weak evidence
- SCO0999, superoxide dismutase: weak evidence
- SCO4683, glutamate dehydrogenase: weak evidence
- SCO6501, gas vesicle synthesis protein: weak evidence
- gatB (SCO5501), aspartyl/glutamyl-tRNA amidotransferase subunit B: weak evidence
- SCO4018, hypothetical protein: weak evidence
